# Succinyl-diaminopimelate desuccinylase (dapE, PA1162); also called SDAP desuccinylase, N-succinyl-LL-2,6-diaminoheptanedioate amidohydrolase

Organism: Pseudomonas aeruginosa PAO1
Location: Cytoplasmic
General function: Involved in metallopeptidase activity
Specific function: Catalyzes the hydrolysis of N-succinyl-L,L- diaminopimelic acid (SDAP), forming succinate and LL-2,6- diaminoheptanedioate (DAP), an intermediate involved in the bacterial biosynthesis of lysine and meso-diaminopimelic acid, an essential component of bacterial cell walls

## Metabolites
Diaminopimelic acid; N-Succinyl-L,L-2,6-diaminopimelate; Succinic acid; Water

## Gene Ontology
Function: binding; catalytic activity; hydrolase activity; hydrolase activity, acting on carbon-nitrogen (but not peptide) bonds; hydrolase activity, acting on carbon-nitrogen (but not peptide) bonds, in linear amides; metallopeptidase activity; peptidase activity; peptidase activity, acting on L-amino acid peptides; protein binding; succinyl-diaminopimelate desuccinylase activity
Process: aspartate family amino acid metabolic process; cellular amino acid and derivative metabolic process; cellular amino acid metabolic process; cellular metabolic process; lysine biosynthetic process; lysine biosynthetic process via diaminopimelate; lysine metabolic process; macromolecule metabolic process; metabolic process; protein metabolic process; proteolysis